Organism: Pseudomonas aeruginosa (strain LESB58)

Member: Bifunctional protein GlmU, gene glmU (PLES_59481), UniProt B7V789, EC 2.7.7.23, 2.3.1.157
  alpha-D-glucosamine 1-phosphate + acetyl-CoA = N-acetyl-alpha-D-glucosamine 1-phosphate + CoA + H(+) [RHEA:13725]
  N-acetyl-alpha-D-glucosamine 1-phosphate + UTP + H(+) = UDP-N-acetyl-alpha-D-glucosamine + diphosphate [RHEA:13509]
  Cofactors: Mg(2+)
  Location: Cytoplasm
  Evidence for the pathway: by sequence model
Member: Lipid-A-disaccharide synthase, gene lpxB (PLES_13921), UniProt B7V7U5, EC 2.4.1.182
  a lipid X + a UDP-2-N,3-O-bis[(3R)-3-hydroxyacyl]-alpha-D-glucosamine = a lipid A disaccharide + UDP + H(+) [RHEA:67828]
  Evidence for the pathway: by sequence model
Member: UDP-3-O-acylglucosamine N-acyltransferase, gene lpxD (PLES_13891), UniProt B7V7U2, EC 2.3.1.191
  a UDP-3-O-[(3R)-3-hydroxyacyl]-alpha-D-glucosamine + a (3R)-hydroxyacyl-[ACP] = a UDP-2-N,3-O-bis[(3R)-3-hydroxyacyl]-alpha-D-glucosamine + holo-[ACP] + H(+) [RHEA:53836]
  Function: Catalyzes the N-acylation of UDP-3-O-acylglucosamine using 3-hydroxyacyl-ACP as the acyl donor. Is involved in the biosynthesis of lipid A, a phosphorylated glycolipid that anchors the lipopolysaccharide to the outer membrane of the cell.
  Evidence for the pathway: by sequence model

Pathway: LPS lipid A biosynthesis (bacterial outer membrane biogenesis) in Pseudomonas aeruginosa (strain LESB58).
